KEGG pathway maps enriched with downregulated differentially expressed genes (DEGs) in THP-1 cells following treatment with Biochanin A (100 μM)
Molecular Mechanisms of Biochanin A in AML Cells: Apoptosis Induction and Pathway-Specific Regulation in U937 and THP-1. Pei-Shan Wu, et al. Int J Mol Sci. 2025 Jun;26(11). PMC12154116, F10

KEGG pathway maps enriched with downregulated differentially expressed genes (DEGs) in THP-1 cells following treatment with Biochanin A (100 μM). (a) The cell cycle pathway. (b) The eukaryotic DNA replication pathway. Red indicates upregulated genes, and green indicates downregulated genes. Genes discussed in the main text are highlighted with a blue box

Possible Homo sapiens genes, matched automatically to the figure's text: ATRX, DDX11, ESCO1, NIPBL, RAD21, SMC3, MAU2, STAG1, STAG2, WAPL, SMAD4, MDM2, SKP2, TRIP13, KNL1, BUB1, BUB3, PCNA, CDK2, CDK7, TICRR, MTBP, CDC45, CDT1, E2F1, CDC7, CYC1, MYT1, CDH1, CDC14B
